Organism: Paramecium tetraurelia

Member: Ubiquinone biosynthesis protein COQ4 homolog 1, mitochondrial, gene GSPATT00020312001, UniProt A0DUC3, EC 4.1.1.130
  a 4-hydroxy-3-methoxy-5-(all-trans-polyprenyl)benzoate + H(+) = a 2-methoxy-6-(all-trans-polyprenyl)phenol + CO2 [RHEA:81179]
  Cofactors: Zn(2+)
  Location: Mitochondrion inner membrane; Peripheral membrane protein; Matrix side
  Evidence for the pathway: by sequence model
Member: Ubiquinone biosynthesis protein COQ4 homolog 2, mitochondrial, gene GSPATT00023557001, UniProt A0E513, EC 4.1.1.130
  a 4-hydroxy-3-methoxy-5-(all-trans-polyprenyl)benzoate + H(+) = a 2-methoxy-6-(all-trans-polyprenyl)phenol + CO2 [RHEA:81179]
  Cofactors: Zn(2+)
  Location: Mitochondrion inner membrane; Peripheral membrane protein; Matrix side
  Function: Lyase that catalyzes the C1-decarboxylation of 4-hydroxy-3-methoxy-5-(all-trans-polyprenyl)benzoic acid into 2-methoxy-6-(all-trans-polyprenyl)phenol during ubiquinone biosynthesis.
  Evidence for the pathway: by sequence model

Pathway: ubiquinone biosynthesis (cofactor biosynthesis) in Paramecium tetraurelia.
